# RRAD
Organism: Homo sapiens

Complexes listed under this subunit:
1. RRAD x2 [PDB; PDB:2gjs, PDB:2dpx, PDB:3q72, PDB:3q7p, PDB:3q7q]